Reaction: H(+) (MNXM1) + PE(12:0/0:0) (MNXM32692) + dodecanoate (MNXM402) = 1,2-didodecanoyl-sn-glycero-3-phosphoethanolamine (MNXM733471) + H2O (WATER)
Mass and charge balanced.
Compounds:
- H(+) (MNXM1; mnx:PROTON), H, charge 1, SMILES [H+]
- PE(12:0/0:0) (MNXM32692; chebi:168574), C17H36NO7P, charge 0, SMILES CCCCCCCCCCCC(=O)OC[C@@H](O)COP(=O)(O)OCCN
- dodecanoate (MNXM402; chebi:18262), C12H23O2, charge -1, SMILES CCCCCCCCCCCC(=O)[O-]
- 1,2-didodecanoyl-sn-glycero-3-phosphoethanolamine (MNXM733471; chebi:183653), C29H58NO8P, charge 0, SMILES CCCCCCCCCCCC(=O)OCC(COP(=O)(O)OCCN)OC(=O)CCCCCCCCCCC
- H2O (WATER; mnx:WATER), H2O, charge 0, SMILES [H]O[H]

The same reaction in each source database:
- BiGG: 1-Acyl-sn-glycero-3-phosphoethanolamine (n-C12:0) + Dodecanoate (n-C12:0) + H+ = H2O H2O + Phosphatidylethanolamine (didodecanoyl, n-C12:0)
- VMH: Water + phosphatidylethanolamine (didodecanoyl, n-C12:0) => h + laurate + 1-Acyl-sn-glycero-3-phosphoethanolamine (n-C12:0)

Names: Phospholipase A2 (phosphatidylethanolamine, n-C12:0) (periplasm)

Source identifiers: BiGG PLIPA2E120pp, VMH PLIPA2E120
MetaNetX MNXR102996
